Organism: Homo sapiens
Source: CollecTRI2
Regulator class: DNA-binding transcription factor
Content: signed links from curated resources and from text mining of abstracts (ExTRI2); counts in brackets are statements of an increase or a decrease

Repressed targets (1):
- AKT1 (AKT serine/threonine kinase 1): ExTRI2; PMID 36197766

Regulator: ZNF574 (zinc finger protein 574)
